MNXR158811: Steryl-Ester Acylhydrolase

Reaction: (11Z,14Z)-eicosadienoate (MNXM1106188) + H(+) (MNXM1) + cholesterol (MNXM726122) = Cholest-5-en-3beta-yl (11Z,14Z-eicosadienoate) (MNXM35512) + H2O (WATER)
Mass and charge balanced.

The same reaction in each source database:
- BiGG HMR_3740 (Steryl-Ester Acylhydrolase): H+ + Chsterol c + 11Z,14Z-Eicosadienoic Acid = H2O H2O + Cholest-5-En-3Beta-Yl (11Z,14Z-Eicosadienoate)
